Piezo1 promotes atherosclerotic endothelial inflammation in response to OSS
Piezo1‐Mediated Mechanotransduction Contributes to Disturbed Flow‐Induced Atherosclerotic Endothelial Inflammation. Yining Lan, et al. J Am Heart Assoc. 2024 Nov 05;13(21). PMC11935715, F7

The atherogenic DF/OSS activates endothelial Piezo1. The activation of Piezo1 allows Ca2+ influx, which subsequently activates the Ca2+/CaM/CaMKII signaling pathway and downstream kinases FAK/Src. This process contributes to YAP S127 dephosphorylation and ultimately triggers endothelial inflammation, promoting the progression of atherosclerosis. DF indicates disturbed flow; FAK, focal adhesion kinase; ICAM‐1, intercellular adhesion molecule 1; OSS, oscillatory shear stress; VCAM‐1, vascular cell adhesion molecule 1; and YAP, yes‐associated protein; Ca2+, calcium ions; Ca2+/CaM/CaMKs , calcium ions/calmodulin/calmodulin‐dependent protein kinases; Src, proto‐oncogene tyrosine‐protein kinase SRC; P, phosphorylation; YAP S127, YAP Serine12

Possible Homo sapiens genes, matched automatically to the figure's text: ICAM1, VCAM1, PIEZO1, SRC
